Reaction: erythromycin B + H(+) + O2 + NADPH = erythromycin A + NADP(+) + H2O
Mass and charge balanced.

The same reaction in each source database:
- KEGG: Erythromycin B + NADPH + H+ + Oxygen <=> Erythromycin + NADP+ + H2O
- MetaCyc: erythromycin B + dioxygen + NADPH + H+ => erythromycin A + H2O + NADP+
- ModelSEED: NADPH + O2 + H+ + Erythromycin B = H2O + NADP + Abomacetin

Names: erythromycin-B,NADPH:oxygen oxidoreductase (12-hydroxylating); erythromycin 12 hydroxylase
EC numbers: 1.14.13.154 (erythromycin 12 hydroxylase)
Source identifiers: KEGG R05521, MetaCyc RXN-12926, ModelSEED rxn39503
MetaNetX MNXR109654
